Organism: Escherichia coli K-12 MG1655
General function: protein transport
Specific function: Involved in a type II secretion system (T2SS, formerly general secretion pathway, GSP) for the export of proteins.

Gene Ontology:
Function: extracellular region; extracellular transport; integral component of membrane; plasma membrane; protein transport

Protein: Putative type II secretion system M-type protein YghD (yghD, b2968, UniProt Q46832)